9 reactions in ModelSEED biochemistry, ordered through shared intermediates.

1. Chorismate => Pyruvate + 4-Hydroxybenzoate
  chorismate pyruvate-lyase (4-hydroxybenzoate-forming), rxn00966; EC 4.1.3.40
2. S-Adenosyl-L-methionine + 2-Octaprenyl-3-methyl-5-hydroxy-6-methoxy-1,4-benzoquinol <=> S-Adenosyl-homocysteine + H+ + Ubiquinol-8
  5-demethylubiquinone-8 methyltransferase, rxn08353; EC 2.1.1.64
3. NADPH + O2 + H+ + 3-Octaprenyl-4-hydroxybenzoate => H2O + NADP + 3,4-dihydroxy-5-all-trans-octaprenylbenzoate
  RXN-9277.c, rxn25474; EC 1.14.13.-
4. S-Adenosyl-L-methionine + 3,4-dihydroxy-5-all-trans-octaprenylbenzoate <=> S-Adenosyl-homocysteine + H+ + 3-(3,7,11,15,19,23-octamethyltetracosa-2,6,10,14,18,22-hexaenyl) -4-hydroxy-5-methoxy-benzoic acid
  3-octaprenyl-4,5-dihydroxybenzoate methyltransferase, rxn22114; EC 2.1.1.114
5. H+ + 3-(3,7,11,15,19,23-octamethyltetracosa-2,6,10,14,18,22-hexaenyl) -4-hydroxy-5-methoxy-benzoic acid => CO2 + 2-Octaprenyl-6-methoxyphenol
  RXN-9283.c, rxn25479; EC 4.1.1.-
6. NADPH + O2 + H+ + 2-Octaprenyl-6-methoxyphenol => H2O + NADP + 2-Octaprenyl-6-methoxy-1,4-benzoquinol
  2-OCTAPRENYL-6-METHOXYPHENOL-HYDROX-RXN.c, rxn17394; EC 1.14.13.-
7. S-Adenosyl-L-methionine + 2-Octaprenyl-6-methoxy-1,4-benzoquinol <=> S-Adenosyl-homocysteine + H+ + 2-Octaprenyl3-methyl-6-methoxy- 1,4-benzoquinol
  2-OCTAPRENYL-METHOXY-BENZOQ-METH-RXN.c, rxn09039; EC 2.1.1.201
8. O2 + 2-Octaprenyl3-methyl-6-methoxy- 1,4-benzoquinol + Donor-H2 <=> H2O + 2-Octaprenyl-3-methyl-5-hydroxy-6-methoxy-1,4-benzoquinone + Acceptor
  2-octaprenyl-3-methyl-6-methoxy-1,4-benzoquinol hydroxylase, rxn20472; EC 1.14.-.-, 1.14.99.60
9. S-Adenosyl-L-methionine + H+ + 2-Octaprenyl-3-methyl-5-hydroxy-6-methoxy-1,4-benzoquinone <=> S-Adenosyl-homocysteine + Ubiquinol-8
  5-demethylubiquinone-8 methyltransferase, rxn40674; EC 2.1.1.64

The MetaCyc pathway above is ubiquinol-8 biosynthesis (eukaryotic).
Classes: Ubiquinol Biosynthesis; Quinol and Quinone Biosynthesis; Cofactor, Prosthetic Group, Electron Carrier, and Vitamin Biosynthesis
Contains: 4-hydroxybenzoate biosynthesis II (bacteria)